Reaction catalysed:
- beta-D-Glc-(1->4)-alpha-D-Glc-di-trans,octa-cis-undecaprenyl diphosphate + GDP-alpha-D-mannose = alpha-D-Man-(1->3)-beta-D-Glc-(1->4)-alpha-D-Glc-1-di-trans,octa-cis-undecaprenyl diphosphate + GDP + H(+)
Rhea reactions: beta-D-Glc-(1->4)-alpha-D-Glc-di-trans,octa-cis-undecaprenyl diphosphate + GDP-alpha-D-mannose = alpha-D-Man-(1->3)-beta-D-Glc-(1->4)-alpha-D-Glc-1-di-trans,octa-cis-undecaprenyl diphosphate + GDP + H(+) (RHEA:28310)

Swiss-Prot proteins (3 in 3 organisms):
- Komagataeibacter xylinus (Gluconacetobacter xylinus): aceC (Q44571)
- Xanthomonas campestris: gumH (Q56774)
- Xanthomonas oryzae pv. oryzae (strain PXO99A): gumH (B2SUK8)

This is EC 2.4.1.252, GDP-mannose:cellobiosyl-diphosphopolyprenol alpha-mannosyltransferase.
Class: Transferases (EC 2.-.-.-) > Glycosyltransferases (EC 2.4.-.-) > Hexosyltransferases (EC 2.4.1.-)
Comments:
- In the bacterium Gluconacetobacter xylinus (previously known as Acetobacter xylinum) the enzyme is involved in the biosynthesis of the exopolysaccharide acetan.
- In Xanthomonas campestris the enzyme is involved in the biosynthesis of the exopolysaccharide xanthan.
